DVU0621 regulon
Desulfovibrio piger ATCC 29098, RegPrecise 3

Biological process: Nitrate and nitrite respiration
Effector: Nitrite
Regulator family: Fis
Regulator locus tag: DESPIG_01832
Regulog: DVU0621 - Desulfovibrionales
Regulator type: Transcription factor
Size: 2 genes in 1 operons
Method: comparative genomics reconstruction; positions are relative to the first gene's start codon

Regulated operons:
Operon nrfH-nrfA
  Sites: GTCAGATTTTTCGGAA at -250 (score 5.8); GTCTTTTTTTTCTGAA at -229 (score 5.6)
  nrfH (DESPIG_01831): Cytochrome c nitrite reductase, small subunit NrfH
  nrfA (DESPIG_01830): Cytochrome c nitrite reductase, catalytic subunit NrfA
